Complex: CoQ biosynthetic complex
Organism: Saccharomyces cerevisiae S288C
Complex Portal accession: CPX-1155
Also called: Coenzyme Q synthesis complex; Q-synthome

Required for the synthesis of Coenzyme Q (CoQ), an isoprenylated benzoquinone which functions as an electron carrier from complex I or II to complex III in the inner mitochondrial membrane and which also acts as an antioxidant preventing the oxidation of lipoproteins and the plasma membrane. Assembly of the complex appears to be triggered by 4-hydroxyl-3-hexaprenyl benzoate (HHB) which is a precursor of CoQ.

Properties: Complex assembly requires the post-translational modification of COQ proteins. Assembly starts with a nucleation around the HBB bound to a nucleating COQ protein, potentially COQ4. The nucleation step is ended with the assembly of a pre-complex that accumulates a CoQ6 intermediate, the demethoxy quinone (DMQ6). DMQ6 is converted to CoQ6 after the activation of COQ7 by dephosphorylation by PTC7. This event allows for the full assembly of the complex. Molecular weight = 1300kDa.

Gene Ontology: 3-demethylubiquinol-n 3-O-methyltransferase activitye-6 3-O-methyltransferase activity (GO:0061542); oxidoreductase activity, acting on paired donors, with incorporation or reduction of molecular oxygen, reduced flavin or flavoprotein as one donor, and incorporation of one atom of oxygen (GO:0016712); 2-polyprenyl-6-methoxy-1,4-benzoquinone methyltransferase activityoxy-1,4-benzoquinone methyltransferase activity (GO:0008425); mitochondrial inner membrane (GO:0005743); ubiquinone biosynthetic process (GO:0006744); 3,4-dihydroxy-5-polyprenylbenzoic acid O-methyltransferase activity (GO:0010420); oxidoreductase activity, acting on paired donors, with incorporation or reduction of molecular oxygen, NAD(P)H as one donor, and incorporation of one atom of oxygen (GO:0016709)

Components:
- iron cation (CHEBI:24875), 2 copies
- FAD(3-) (CHEBI:57692)
- COQ4 (Ubiquinone biosynthesis protein COQ4, mitochondrial, UniProt O13525)
- COQ3 (Ubiquinone biosynthesis O-methyltransferase, mitochondrial, UniProt P27680)
- CAT5 (5-demethoxyubiquinone hydroxylase, mitochondrial, UniProt P41735), 1 copy
- COQ5 (2-methoxy-6-polyprenyl-1,4-benzoquinol methylase, mitochondrial, UniProt P49017)
- COQ6 (Ubiquinone biosynthesis monooxygenase COQ6, mitochondrial, UniProt P53318)
- COQ9 (Ubiquinone biosynthesis protein COQ9, mitochondrial, UniProt Q05779)

EC: 1.14.13.-, 2.1.1.64, 2.1.1.114, 2.1.1.201
Evidence: biological system reconstruction evidence based on inference from background scientific knowledge used in manual assertion (ECO:0005547)
References: PMID 24470391, PMID 28927698